A KEGG ortholog group

## Pathways
  EGFR tyrosine kinase inhibitor resistance (map01521)
  Endocrine resistance (map01522)
  MAPK signaling pathway (map04010)
  ErbB signaling pathway (map04012)
  MAPK signaling pathway - fly (map04013)
  Ras signaling pathway (map04014)
  Rap1 signaling pathway (map04015)
  Chemokine signaling pathway (map04062)
  FoxO signaling pathway (map04068)
  Sphingolipid signaling pathway (map04071)
  Phospholipase D signaling pathway (map04072)
  Meiosis - yeast (map04113)
  Mitophagy - animal (map04137)
  Autophagy - yeast (map04138)
  Autophagy - animal (map04140)
  mTOR signaling pathway (map04150)
  PI3K-Akt signaling pathway (map04151)
  Apoptosis (map04210)
  Longevity regulating pathway (map04211)
  Longevity regulating pathway - multiple species (map04213)
  Apoptosis - fly (map04214)
  Cellular senescence (map04218)
  Dorso-ventral axis formation (map04320)
  Axon guidance (map04360)
  VEGF signaling pathway (map04370)
  Apelin signaling pathway (map04371)
  Cadherin signaling (map04519)
  Gap junction (map04540)
  Signaling pathways regulating pluripotency of stem cells (map04550)
  C-type lectin receptor signaling pathway (map04625)
  Natural killer cell mediated cytotoxicity (map04650)
  T cell receptor signaling pathway (map04660)
  B cell receptor signaling pathway (map04662)
  Fc epsilon RI signaling pathway (map04664)
  Thermogenesis (map04714)
  Long-term potentiation (map04720)
  Neurotrophin signaling pathway (map04722)
  Cholinergic synapse (map04725)
  Serotonergic synapse (map04726)
  Long-term depression (map04730)
  Regulation of actin cytoskeleton (map04810)
  Insulin signaling pathway (map04910)
  GnRH signaling pathway (map04912)
  Progesterone-mediated oocyte maturation (map04914)
  Estrogen signaling pathway (map04915)
  Melanogenesis (map04916)
  Prolactin signaling pathway (map04917)
  Thyroid hormone signaling pathway (map04919)
  Oxytocin signaling pathway (map04921)
  Relaxin signaling pathway (map04926)
  GnRH secretion (map04929)
  AGE-RAGE signaling pathway in diabetic complications (map04933)
  Growth hormone synthesis, secretion and action (map04935)
  Aldosterone-regulated sodium reabsorption (map04960)
  Alzheimer disease (map05010)
  Pathways of neurodegeneration - multiple diseases (map05022)
  Alcoholism (map05034)
  Hepatitis C (map05160)
  Hepatitis B (map05161)
  Human cytomegalovirus infection (map05163)
  Human papillomavirus infection (map05165)
  Human T-cell leukemia virus 1 infection (map05166)
  Kaposi sarcoma-associated herpesvirus infection (map05167)
  Human immunodeficiency virus 1 infection (map05170)
  Pathways in cancer (map05200)
  Viral carcinogenesis (map05203)
  Proteoglycans in cancer (map05205)
  MicroRNAs in cancer (map05206)
  Chemical carcinogenesis - receptor activation (map05207)
  Chemical carcinogenesis - reactive oxygen species (map05208)
  Colorectal cancer (map05210)
  Renal cell carcinoma (map05211)
  Pancreatic cancer (map05212)
  Endometrial cancer (map05213)
  Glioma (map05214)
  Prostate cancer (map05215)
  Thyroid cancer (map05216)
  Melanoma (map05218)
  Bladder cancer (map05219)
  Chronic myeloid leukemia (map05220)
  Acute myeloid leukemia (map05221)
  Non-small cell lung cancer (map05223)
  Breast cancer (map05224)
  Hepatocellular carcinoma (map05225)
  Gastric cancer (map05226)
  Central carbon metabolism in cancer (map05230)
  Choline metabolism in cancer (map05231)
  PD-L1 expression and PD-1 checkpoint pathway in cancer (map05235)
  Lipid and atherosclerosis (map05417)

## Diseases
  Acute myeloid leukemia (H00003)
  Multiple myeloma (H00010)
  Non-small cell lung cancer (H00014)
  Oral cancer (H00016)
  Gastric cancer (H00018)
  Pancreatic cancer (H00019)
  Colorectal cancer (H00020)
  Bladder cancer (H00022)
  Endometrial cancer (H00026)
  Ovarian cancer (H00027)
  Cervical cancer (H00030)
  Thyroid cancer (H00032)
  Squamous cell carcinoma (H00040)
  Kaposi sarcoma (H00041)
  Cholangiocarcinoma (H00046)
  Gallbladder cancer (H00047)
  Autoimmune lymphoproliferative syndromes (H00108)
  Noonan syndrome and related disorders (H00523)
  Hepatic angiosarcoma (H01557)
  Medullary thyroid cancer (H01592)
  Angiosarcoma (H01666)
  Noonan syndrome (H01738)
  Cardiofaciocutaneous syndrome (H01745)
  Myelodysplastic/myeloproliferative neoplasms (H02410)
  Chronic myelomonocytic leukemia (H02411)
  Atypical chronic myeloid leukemia (H02412)
  Erdheim-Chester disease (H02425)
  Juvenile myelomonocytic leukemia (H02541)
  Schimmelpenning-Feuerstein-Mims syndrome (H02628)
  Arteriovenous malformations of the brain (H02845)

## Functional classification
  KEGG Orthology (KO) > Brite Hierarchies > Protein families: genetic information processing > Membrane trafficking
  KEGG Orthology (KO) > Brite Hierarchies > Protein families: signaling and cellular processes > GTP-binding proteins
  Membrane trafficking > Endocytosis > Macropinocytosis > Ras GTPases
  GTP-binding proteins > Small (monomeric) G-proteins > Ras Family > Ras [OT]

The ortholog described above: GTPase KRas
KEGG ortholog K07827
Symbol: KRAS, KRAS2

## Genes in model organisms
  Homo sapiens (human): KRAS
  Mus musculus (house mouse): Kras
  Drosophila melanogaster (fruit fly): Ras85D
  Caenorhabditis elegans (nematode): let-60
  Saccharomyces cerevisiae (budding yeast): RAS2, RAS1
  Rattus norvegicus (rat): Kras
  Danio rerio (zebrafish): zgc:55558, kras
  Schizosaccharomyces pombe (fission yeast): ras1

## Cross-references
  COG: COG1100

## References
  Zimmermann G et al. Small molecule inhibition of the KRAS-PDEdelta interaction impairs oncogenic KRAS signalling. Nature 497:638-42 (2013) doi:10.1038/nature12205
  Guerrero I et al. Activation of a c-K-ras oncogene by somatic mutation in mouse lymphomas induced by gamma radiation. Science 225:1159-62 (1984) PMID:6474169
